Organism: Homo sapiens
Type: enzyme
EC: 6.1.1.9
Location: Mitochondrion (Potential)
General function: Involved in nucleotide binding
Domains: Anticodon_1 (PF08264), tRNA-synt_1 (PF00133)

## Reactions
reaction R03665 (experimental data)

## Associated metabolites
L-Valine; Adenosine monophosphate; Pyrophosphate; Adenosine triphosphate; Phosphate

## Pathways
Aminoacyl-tRNA biosynthesis (map00970)

## Gene Ontology
Biological process: valyl-tRNA aminoacylation; tRNA aminoacylation for protein translation; regulation of translational fidelity
Cellular component: mitochondrion
Component: cytoplasm; intracellular part; cell part
Function: ligase activity, forming carbon-oxygen bonds; ligase activity, forming aminoacyl-trna and related compounds; aminoacyl-trna ligase activity; valine-trna ligase activity; adenyl nucleotide binding; nucleoside binding; catalytic activity; nucleotide binding; purine nucleoside binding; adenyl ribonucleotide binding; atp binding; ligase activity; binding
Molecular function: ATP binding; aminoacyl-tRNA editing activity; valine-tRNA ligase activity
Process: translation; metabolic process; valyl-trna aminoacylation; trna metabolic process; macromolecule metabolic process; cellular macromolecule metabolic process; biosynthetic process; rna metabolic process; ncrna metabolic process; trna aminoacylation; trna aminoacylation for protein translation; macromolecule biosynthetic process; cellular macromolecule biosynthetic process

## References
PMID 14574404, PMID 14702039, PMID 15489334, PMID 17974005, PMID 11572484

Protein: Valine--tRNA ligase, mitochondrial (gene VARS2, UniProt Q5ST30, HMDBP07421, locus 6p21.33); also called ValRS, Valine--tRNA ligase, Valyl-tRNA synthetase-like, Valyl-tRNA synthetase